3-deoxy-8-phosphooctulonate synthase (EC 2.5.1.55): catalytic mechanism

3-deoxy-d-manno-s-octulosonate-8-phosphate synthase from Escherichia coli (KDO8P) is responsible for the synthesis of the named product from Phosphenol Pyruvate (PEP) and arabinose-5-phosphate (A5P). It thus plays a role in the synthesis of complex lipids for the gram negative bacterial cell wall, so is a possible target for antibiotics. It displays homology with many PEP utilising enzymes, particularly the metal dependent enzyme DAHP synthase which works by a similar mechanism where a single amino acid change of non-metallo KDO8P changes it to metallo-KDO8P.
Reference protein: 2-dehydro-3-deoxyphosphooctonate aldolase, kdsA (P0A715) of Escherichia coli (strain K12)
Reaction: water (CHEBI:15377) + aldehydo-D-arabinose 5-phosphate(2-) (CHEBI:57693) + phosphonatoenolpyruvate (CHEBI:58702) => 3-deoxy-alpha-D-manno-2-octulosonate-8-phosphate(3-) (CHEBI:85985) + hydrogenphosphate (CHEBI:43474)

Catalytic residues:
- Asn26 (Asn26 in PDB 1q3n chain A, CATH 3.20.20.70): electrostatic stabiliser, hydrogen bond donor
- Lys60 (Lys60 in PDB 1q3n chain A, CATH 3.20.20.70): electrostatic stabiliser, hydrogen bond donor
- Asp250 (Asp250 in PDB 1q3n chain A, CATH 3.20.20.70): electrostatic stabiliser, hydrogen bond acceptor

Mechanism proposal 1 (rating 3 of 3): The reaction proceeds through an aldol-like condensation where water activated phosphoenolpyruvate attacks A5P. This forms a bis-phosphorylated tetrahedral intermediate recorded in mass spectrometry experiments. The resulting intermediate then collapses, eliminating a phosphate group. Subsequent sugar cyclisation occurs to form KDO8P. By analogy with the Aquifex aeolicus metallo-KDO8P synthase, water by having hydrogen bonds with the phosphate on PEP increases it's nucleophilicity to attack PEP which in turn is positioned for nucleophilic attack by Lys60. Asp250 and Asn26 hydrogen bond and position A5P for the reaction. Asn26 is thought to mimic the metal ion in metallo-KDO8P enzymes.
Step 1. Water acts as a nucleophile and attacks C2 on PEP, activating C3 PEP to attack the reducing end of A5P. The step passes through an oxocarbenium ion-like transition state.
Step 2. Phosphohemiketal intermediate forms. The tetrahedral intermediate collapses to open chain KDO8P.
Step 3. Sugar condensation to form the ring structure, 3-Deoxy-D-manno-octulosonate phosphate.
Chemical components: intramolecular nucleophilic addition, intermediate terminated, overall product formed, bimolecular nucleophilic substitution, unimolecular elimination by the conjugate base, intermediate collapse, overall reactant used, intermediate formation, proton transfer
References: Structure and Mechanism of 3-Deoxy-D-manno-octulosonate 8-Phosphate Synthase (PMID:10734095); Common basis for the mechanism of metallo and non-metallo KDO8P synthases. (PMID:20825995); Synthesis and evaluation of tetrahedral intermediate mimic inhibitors of 3-deoxy-d-manno-octulosonate 8-phosphate synthase. (PMID:22204912); doi:10.1021/bi0017172
